Pathway figure: General polyphenol biosynthetic pathway, with the main classes of polyphenols
Paper: Plant Polyphenols-Biofortified Foods as a Novel Tool for the Prevention of Human Gut Diseases. Aurelia Scarano, et al. Antioxidants (Basel). 2020 Dec;9(12):1225. PMC7761854, F1

Caption: Schematic representation of the general polyphenol biosynthetic pathway, with the main classes of polyphenols. PAL, Phenylalanine ammonia lyase; C4H, cinnamic acid 4-hydroxylase; C3H, p-coumarate 3-hydroxylase; HCT, hydroxycinnamoyl CoA shikimate/quinate hydroxycinnamoyl transferase; HQT, hydroxycinnamoyl CoA quinate hydroxycinnamoyl transferase; 4CL, 4-coumarate:coenzyme A ligase; STS, stilbene synthase; CHS, chalcone synthase; CHI, chalcone isomerase; IFS, isoflavone synthase; FNS, flavone synthase; F3H, flavanone-3-hydroxylase; FLS, flavonol synthase; DFR, dihydroflavonol reductase; LAR, leucoanthocyanidin reductase; ANS, anthocyanidin synthase; ARS, anthocyanidin reductase; GTs, glycosyltransferases.
